# Methylphenidate
KEGG drug group DG00969

## Members
D04999  Methylphenidate (USAN/INN)  <US>
D01296  Methylphenidate hydrochloride (JAN/USP)  <JP/US>

## Comment
ATC code: N06BA04
